Organism: Homo sapiens

Regulation collected from pathway and interaction resources:
- Signalling regulators without a cited paper, each activates [this complex]: ATR [KEGG-MEDICUS]

Intercellular roles and location: intracellular

Target: FAAP100+FAAP20+FANCA+FANCB+FANCC+FANCE+FANCF+FANCG
Identifier: complex of O15287_O15360_Q00597_Q0VG06_Q6NZ36_Q8NB91_Q9HB96_Q9NPI8